Pathway: L-tryptophan biosynthesis
Organism: Bacteroides fragilis (strain YCH46)

Class: Amino-acid biosynthesis

Sub-pathway: L-tryptophan from chorismate
Step 2 of 5: Anthranilate phosphoribosyltransferase, gene trpD (BF2653), UniProt Q64SX6, EC 2.4.2.18
  N-(5-phospho-beta-D-ribosyl)anthranilate + diphosphate = 5-phospho-alpha-D-ribose 1-diphosphate + anthranilate [RHEA:11768]
  Cofactors: Mg(2+)
  Function: Catalyzes the transfer of the phosphoribosyl group of 5-phosphorylribose-1-pyrophosphate (PRPP) to anthranilate to yield N-(5'-phosphoribosyl)-anthranilate (PRA).
  Evidence for the pathway: by sequence model
Step 5 of 5: Tryptophan synthase alpha chain, gene trpA (BF2656), UniProt Q64SX3, EC 4.2.1.20
  (1S,2R)-1-C-(indol-3-yl)glycerol 3-phosphate + L-serine = D-glyceraldehyde 3-phosphate + L-tryptophan + H2O [RHEA:10532]
  Evidence for the pathway: by sequence model
Step 5 of 5: Tryptophan synthase beta chain, gene trpB (BF2650), UniProt Q64SX9, EC 4.2.1.20
  (1S,2R)-1-C-(indol-3-yl)glycerol 3-phosphate + L-serine = D-glyceraldehyde 3-phosphate + L-tryptophan + H2O [RHEA:10532]
  Cofactors: pyridoxal 5'-phosphate
  Function: The beta subunit is responsible for the synthesis of L-tryptophan from indole and L-serine.
  Evidence for the pathway: by sequence model
